Caption: Schematic of nsPEF-induced modulation of plasma membrane redox systems (PMRS) and mitochondrial electron transport chain (ETC), highlighting differential ROS production pathways. Reused with permission from [107]
Paper: Nanosecond Pulsed Electric Fields (nsPEFs) for Precision Intracellular Oncotherapy: Recent Advances and Emerging Directions. Kainat Gul, et al. Int J Mol Sci. 2025 Dec;26(23). PMC12692142, F9
Pathway figure: NsPEF-induced modulation of plasma membrane redox systems (PMRS) and mitochondrial electron transport chain (ETC), highlighting differential ROS production pathways
